MNXR170587: reaction in the MetaNetX namespace

Reaction: reduced [NADPH--hemoprotein reductase] (MNXM1090405) + cortisone (MNXM731048) + O2 (MNXM735438) = oxidized [NADPH--hemoprotein reductase] (MNXM1090406) + 6beta-hydroxycortisone (MNXM745754) + H2O (WATER)
Not balanced or not checked.
Compounds:
- reduced [NADPH--hemoprotein reductase] (MNXM1090405; rheaG:11964)
- cortisone (MNXM731048; chebi:16962), C21H28O5, charge 0, SMILES C[C@]12CCC(=O)C=C1CC[C@@H]1[C@@H]2C(=O)C[C@@]2(C)[C@H]1CC[C@]2(O)C(=O)CO
- O2 (MNXM735438; chebi:15379), O2, charge 0, SMILES O=O
- oxidized [NADPH--hemoprotein reductase] (MNXM1090406; rheaG:11965)
- 6beta-hydroxycortisone (MNXM745754; chebi:139269), C21H28O6, charge 0, SMILES C[C@]12CCC(=O)C=C1[C@H](O)C[C@@H]1[C@@H]2C(=O)C[C@@]2(C)[C@H]1CC[C@]2(O)C(=O)CO
- H2O (WATER; mnx:WATER), H2O, charge 0, SMILES [H]O[H]

The same reaction in each source database:
- Rhea 55832: cortisone + reduced [NADPH--hemoprotein reductase] + O2 = 6beta-hydroxycortisone + oxidized [NADPH--hemoprotein reductase] + H2O + H(+)
